Reaction: L-alanine (MNXM1105732) + L-methionine (MNXM738804) = L-met-L-ala (MNXM527788) + H2O (WATER)
Not balanced or not checked.
Compounds:
- L-alanine (MNXM1105732; chebi:57972), C3H7NO2, charge 0, SMILES C[C@H]([NH3+])C(=O)[O-]
- L-methionine (MNXM738804; chebi:57844), C5H11NO2S, charge 0, SMILES CSCC[C@H]([NH3+])C(=O)[O-]
- L-met-L-ala (MNXM527788; seedM:cpd29700)
- H2O (WATER; mnx:WATER), H2O, charge 0, SMILES [H]O[H]

The same reaction in each source database:
- ModelSEED: H2O + L-met-L-ala = L-Alanine + L-Methionine

Names: aminopeptidase (met-ala); AMPEPMA

Source identifiers: ModelSEED rxn30247
MetaNetX MNXR179182
